meiosis-specific nuclear structural protein 1
KEGG ortholog K25441
Symbol: MNS1

## Diseases
Heterotaxy (H00632)

## Functional classification
KEGG Orthology (KO) > Brite Hierarchies > Protein families: signaling and cellular processes > Cilium and associated proteins
Cilium and associated proteins > Motile cilia and associated proteins > ODA docking complex

## Genes in model organisms
Homo sapiens (human): MNS1
Mus musculus (house mouse): Mns1
Drosophila melanogaster (fruit fly): CG7352
Rattus norvegicus (rat): Mns1
Danio rerio (zebrafish): mns1

## References
Ta-Shma A et al. Homozygous loss-of-function mutations in MNS1 cause laterality defects and likely male infertility. PLoS Genet 14:e1007602 (2018) doi:10.1371/journal.pgen.1007602
